Organism: Homo sapiens
Type: enzyme
EC: 6.1.1.21
Location: Mitochondrion matrix
General function: Involved in nucleotide binding
Domains: HGTP_anticodon (PF03129), tRNA-synt_2b (PF00587)

Reactions:
Adenosine triphosphate + Histidine + tRNA(His) = Adenosine monophosphate + Pyrophosphate + L-Histidyl-tRNA(His) (experimental data; R03655)

Pathways:
Aminoacyl-tRNA biosynthesis (map00970); Histidine metabolism (SMP00044); Histidinemia (SMP00191)

Associated metabolites:
L-Histidine; Adenosine monophosphate; Pyrophosphate; Adenosine triphosphate; Phosphate

Gene Ontology:
Biological process: tRNA aminoacylation for protein translation; histidyl-tRNA aminoacylation
Cellular component: mitochondrial matrix
Component: cell part; intracellular part; cytoplasm
Function: binding; nucleotide binding; catalytic activity; nucleoside binding; purine nucleoside binding; adenyl nucleotide binding; adenyl ribonucleotide binding; atp binding; ligase activity; ligase activity, forming carbon-oxygen bonds; ligase activity, forming aminoacyl-trna and related compounds; aminoacyl-trna ligase activity; histidine-trna ligase activity
Molecular function: ATP binding; histidine-tRNA ligase activity
Process: metabolic process; biosynthetic process; macromolecule metabolic process; cellular macromolecule metabolic process; rna metabolic process; ncrna metabolic process; trna metabolic process; trna aminoacylation; trna aminoacylation for protein translation; macromolecule biosynthetic process; cellular macromolecule biosynthetic process; translation; histidyl-trna aminoacylation

References:
PMID 15489334, PMID 19608861, PMID 17081983, PMID 7755634

Protein: Probable histidine--tRNA ligase, mitochondrial (gene HARS2, UniProt P49590, HMDBP00642, locus 5q31.3); also called HisRS, Histidine--tRNA ligase, Histidine--tRNA ligase-like, Histidyl-tRNA synthetase